Regulon: HrcA regulon
Species: Streptomyces griseus subsp. griseus NBRC 13350
Database: RegPrecise 3
Biological process: Heat shock response
Effector: Heat shock
Regulator family: HrcA
Regulator locus tag: SGR_4993
Regulog: HrcA - Streptomycetaceae
Regulator type: Transcription factor
Regulation mode: repressor
Size: 6 genes in 4 operons
Method: comparative genomics reconstruction; positions are relative to the first gene's start codon

Regulated operons:
Operon groL2
  Sites: CTTGCACTCGCAGGGGTCGAGTGCTAA at -190 (score 6.6); TTAGCACTCTCCAGGTGAGAGTGACAG at -154 (score 6.8)
  groL2 (SGR_3225): Heat shock protein 60 family chaperone GroEL
Operon groS-groL
  Sites: TTGGCACTCCGCTTGACCGAGTGCTAA at -183 (score 6.6); CTGGCACTCCCCCCTGGAGAGTGCCAG at -136 (score 7.1)
  groS (SGR_2770): Heat shock protein 60 family co-chaperone GroES
  groL (SGR_2769): Heat shock protein 60 family chaperone GroEL
Operon hrcA-dnaJ
  Site: CTGGCACTCGAACGCACCGAGTGCCAG at -62 (score 6.6)
  hrcA (SGR_4993): Heat shock response transcriptional regulator HrcA, HrcA family
  dnaJ (SGR_4994): Chaperone protein DnaJ
Operon COG2331
  Site: TTAGCACTCATTGAGTGAGAGTGCCAG at -36 (score 6.5)
  COG2331 (SGR_4291): Conserved hypothetical protein
